Network: mitochondrial complex - UCP1 in Thermogenesis
KEGG network element N01691, Homo sapiens
Type: Reference

## Definition
CxI == CxII == CxIII == CxIV == ATPase -> UCP1

## Steps
1. CxI (NDUFS1, NDUFS2, NDUFS3, NDUFS4, NDUFS6, NDUFS7, NDUFS8, NDUFV1, NDUFV2, NDUFA1, NDUFA2, NDUFA6, NDUFA8, NDUFA9, NDUFA10, NDUFA11, NDUFA12, NDUFA13, NDUFB3, NDUFB8, NDUFB9, NDUFB10, NDUFB11, NDUFC2, NDUFAF1, NDUFAF2, NDUFAF3, NDUFAF4, NDUFAF5, NDUFAF6, NDUFAF8, NDUFB7) forms a complex with CxII (SDHA, SDHB, SDHC, SDHD).
2. CxII forms a complex with CxIII (UQCRFS1, CYC1, UQCRC2, UQCRB, UQCRQ).
3. CxIII forms a complex with CxIV (COX4I1, COX5A, COX6A2, COX6B1, COX8A, COX10, COX14, COX15, COX16, COX20, COA3, COA5, COA6, COXFA4, COX11).
4. CxIV forms a complex with ATPase (ATP5F1E, ATP5F1A, ATP5F1D, ATP5PO, MT-ATP6).
5. ATPase activates UCP1.

## Genes
  NDUFS1; NADH:ubiquinone oxidoreductase core subunit S1 (GeneID 4719)
  NDUFS2; NADH:ubiquinone oxidoreductase core subunit S2 (GeneID 4720)
  NDUFS3; NADH:ubiquinone oxidoreductase core subunit S3 (GeneID 4722)
  NDUFS4; NADH:ubiquinone oxidoreductase subunit S4 (GeneID 4724)
  NDUFS6; NADH:ubiquinone oxidoreductase subunit S6 (GeneID 4726)
  NDUFS7; NADH:ubiquinone oxidoreductase core subunit S7 (GeneID 374291)
  NDUFS8; NADH:ubiquinone oxidoreductase core subunit S8 (GeneID 4728)
  NDUFV1; NADH:ubiquinone oxidoreductase core subunit V1 (GeneID 4723)
  NDUFV2; NADH:ubiquinone oxidoreductase core subunit V2 (GeneID 4729)
  NDUFA1; NADH:ubiquinone oxidoreductase subunit A1 (GeneID 4694)
  NDUFA2; NADH:ubiquinone oxidoreductase subunit A2 (GeneID 4695)
  NDUFA6; NADH:ubiquinone oxidoreductase subunit A6 (GeneID 4700)
  NDUFA8; NADH:ubiquinone oxidoreductase subunit A8 (GeneID 4702)
  NDUFA9; NADH:ubiquinone oxidoreductase subunit A9 (GeneID 4704)
  NDUFA10; NADH:ubiquinone oxidoreductase subunit A10 (GeneID 4705)
  NDUFA11; NADH:ubiquinone oxidoreductase subunit A11 (GeneID 126328)
  NDUFA12; NADH:ubiquinone oxidoreductase subunit A12 (GeneID 55967)
  NDUFA13; NADH:ubiquinone oxidoreductase subunit A13 (GeneID 51079)
  NDUFB3; NADH:ubiquinone oxidoreductase subunit B3 (GeneID 4709)
  NDUFB8; NADH:ubiquinone oxidoreductase subunit B8 (GeneID 4714)
  NDUFB9; NADH:ubiquinone oxidoreductase subunit B9 (GeneID 4715)
  NDUFB10; NADH:ubiquinone oxidoreductase subunit B10 (GeneID 4716)
  NDUFB11; NADH:ubiquinone oxidoreductase subunit B11 (GeneID 54539)
  NDUFC2; NADH:ubiquinone oxidoreductase subunit C2 (GeneID 4718)
  NDUFAF1; NADH:ubiquinone oxidoreductase complex assembly factor 1 (GeneID 51103)
  NDUFAF2; NADH:ubiquinone oxidoreductase complex assembly factor 2 (GeneID 91942)
  NDUFAF3; NADH:ubiquinone oxidoreductase complex assembly factor 3 (GeneID 25915)
  NDUFAF4; NADH:ubiquinone oxidoreductase complex assembly factor 4 (GeneID 29078)
  NDUFAF5; NADH:ubiquinone oxidoreductase complex assembly factor 5 (GeneID 79133)
  NDUFAF6; NADH:ubiquinone oxidoreductase complex assembly factor 6 (GeneID 137682)
  NDUFAF8; NADH:ubiquinone oxidoreductase complex assembly factor 8 (GeneID 284184)
  NDUFB7; NADH:ubiquinone oxidoreductase subunit B7 (GeneID 4713)
  SDHA; succinate dehydrogenase complex flavoprotein subunit A (GeneID 6389)
  SDHB; succinate dehydrogenase complex iron sulfur subunit B (GeneID 6390)
  SDHC; succinate dehydrogenase complex subunit C (GeneID 6391)
  SDHD; succinate dehydrogenase complex subunit D (GeneID 6392)
  UQCRFS1; ubiquinol-cytochrome c reductase, Rieske iron-sulfur polypeptide 1 (GeneID 7386)
  CYC1; cytochrome c1 (GeneID 1537)
  UQCRC2; ubiquinol-cytochrome c reductase core protein 2 (GeneID 7385)
  UQCRB; ubiquinol-cytochrome c reductase binding protein (GeneID 7381)
  UQCRQ; ubiquinol-cytochrome c reductase complex III subunit VII (GeneID 27089)
  COX4I1; cytochrome c oxidase subunit 4I1 (GeneID 1327)
  COX5A; cytochrome c oxidase subunit 5A (GeneID 9377)
  COX6A2; cytochrome c oxidase subunit 6A2 (GeneID 1339)
  COX6B1; cytochrome c oxidase subunit 6B1 (GeneID 1340)
  COX8A; cytochrome c oxidase subunit 8A (GeneID 1351)
  COX10; cytochrome c oxidase assembly factor heme A:farnesyltransferase COX10 (GeneID 1352)
  COX14; cytochrome c oxidase assembly factor COX14 (GeneID 84987)
  COX15; cytochrome c oxidase assembly homolog COX15 (GeneID 1355)
  COX16; cytochrome c oxidase assembly factor COX16 (GeneID 51241)
  COX20; cytochrome c oxidase assembly factor COX20 (GeneID 116228)
  COA3; cytochrome c oxidase assembly factor 3 (GeneID 28958)
  COA5; cytochrome c oxidase assembly factor 5 (GeneID 493753)
  COA6; cytochrome c oxidase assembly factor 6 (GeneID 388753)
  NDUFA4; NDUFA4 mitochondrial complex associated (GeneID 4697)
  COX11; cytochrome c oxidase copper chaperone COX11 (GeneID 1353)
  ATP5F1E; ATP synthase F1 subunit epsilon (GeneID 514)
  ATP5F1A; ATP synthase F1 subunit alpha (GeneID 498)
  ATP5F1D; ATP synthase F1 subunit delta (GeneID 513)
  ATP5PO; ATP synthase peripheral stalk subunit OSCP (GeneID 539)
  ATP6; ATP synthase F0 subunit 6 (GeneID 4508)
  UCP1; uncoupling protein 1 (GeneID 7350)

## Network maps
  Thermogenesis (nt06529)

## Pathways
  Thermogenesis (hsa04714)

## References
  Takeda Y et al. Mitochondrial Energy Metabolism in the Regulation of Thermogenic Brown Fats and Human Metabolic Diseases. Int J Mol Sci 24:ijms24021352 (2023) doi:10.3390/ijms24021352
  Cohen P and Kajimura S. The cellular and functional complexity of thermogenic fat. Nat Rev Mol Cell Biol 22:393-409 (2021) doi:10.1038/s41580-021-00350-0
